NADP-reducing hydrogenase subunit HndB
KEGG ortholog K17992
Symbol: hndB
EC: 1.12.1.3

[Functional classification]
- KEGG Orthology (KO) > Not Included in Pathway or Brite > Unclassified: metabolism > Enzymes with EC numbers
- Enzymes > 1. Oxidoreductases > 1.12  Acting on hydrogen as donor > 1.12.1  With NAD+ or NADP+ as acceptor > 1.12.1.3  hydrogen dehydrogenase (NADP+)

[Cross-references]
- GO: 0050583

[References]
- de Luca G et al. The NADP-reducing hydrogenase of Desulfovibrio fructosovorans: evidence for a native complex with hydrogen-dependent methyl-viologen-reducing activity. Biochem Biophys Res Commun 248:591-6 (1998) PMID:9703971
